Pathway: Antibiotic biosynthesis
Organism: Streptomyces orinoci (Streptoverticillium orinoci)

Class: Antibiotic biosynthesis

Member: Spectinabilin polyketide synthase system protein NorA, gene norA, UniProt B4ER92, EC 2.3.1.290
  4-nitrobenzoyl-CoA + 6 (S)-methylmalonyl-CoA + malonyl-CoA + 6 NADPH + 12 H(+) => demethyldeoxyspectinabilin + 7 CO2 + 6 NADP(+) + 8 CoA + 5 H2O [RHEA:58944] PMID:17763486
  Cofactors: pantetheine 4'-phosphate
  Evidence for the pathway: curator inference (PMID:17763486)
Member: Spectinabilin polyketide synthase system protein NorA', gene norA', UniProt B4ER95, EC 2.3.1.290
  4-nitrobenzoyl-CoA + 6 (S)-methylmalonyl-CoA + malonyl-CoA + 6 NADPH + 12 H(+) => demethyldeoxyspectinabilin + 7 CO2 + 6 NADP(+) + 8 CoA + 5 H2O [RHEA:58944] PMID:17763486
  Cofactors: pantetheine 4'-phosphate
  Evidence for the pathway: curator inference (PMID:17763486)
Member: Spectinabilin polyketide synthase system protein NorB, gene norB, UniProt B4ER96, EC 2.3.1.290
  4-nitrobenzoyl-CoA + 6 (S)-methylmalonyl-CoA + malonyl-CoA + 6 NADPH + 12 H(+) => demethyldeoxyspectinabilin + 7 CO2 + 6 NADP(+) + 8 CoA + 5 H2O [RHEA:58944] PMID:17763486
  Cofactors: pantetheine 4'-phosphate
  Evidence for the pathway: curator inference (PMID:17763486)
Member: Spectinabilin polyketide synthase system protein NorC, gene norC, UniProt B4ER97, EC 2.3.1.290
  4-nitrobenzoyl-CoA + 6 (S)-methylmalonyl-CoA + malonyl-CoA + 6 NADPH + 12 H(+) => demethyldeoxyspectinabilin + 7 CO2 + 6 NADP(+) + 8 CoA + 5 H2O [RHEA:58944] PMID:17763486
  Cofactors: pantetheine 4'-phosphate
  Function: Component of a type I modular polyketide synthase (PKS) that generates the backbone of the antibiotic spectinabilin (also known as neoaureothin), a nitroaryl-substituted polyketide metabolite (PubMed:17763486). This PKS system accepts the unusual starter unit 4-nitrobenzoyl-CoA and extends it by 6 molecules of (S)-methylmalonyl-CoA and a single molecule of malonyl-CoA (PubMed:17763486).
  Evidence for the pathway: curator inference (PMID:17763486)
